N,N-Diethyl-2-[4-[6-methoxy-2-(4-methoxyphenyl)-1H-inden-3-yl]phenoxy]ethanamine hydrochloride
KEGG compound C15328

[Properties]
  Formula: C29H33NO3. HCl
  Exact mass: 479.2227
  Mol weight: 480.0382

[Cross-references]
  PubChem: 17396325
  ChEBI: 79830
  NIKKAJI: J2.793.872H
